metaxalone
Rattus norvegicus, Comparative Toxicogenomics Database, MeSH C011301

Interactions in context:
- CYP2A6 protein results in increased oxidation of metaxalone (PMID 37442290)

Effects on cell and tissue processes:
- 2,6-dichloro-4-nitrophenol inhibits the reaction [metaxalone results in decreased cellular metabolic process], in Hepatocytes, Cells, Cultured (PMID 37442290)
- metaxalone results in decreased cellular metabolic process, in Hepatocytes, Cells, Cultured (PMID 37442290)
- Methoxsalen inhibits the reaction [metaxalone results in decreased cellular metabolic process], in Hepatocytes, Cells, Cultured (PMID 37442290)
- metaxalone results in increased glutathione derivative metabolic process, in Hepatocytes, Cells, Cultured (PMID 37442290)
- [metaxalone results in increased glutathione derivative metabolic process] which results in increased abundance of metaxalone metabolite, in Hepatocytes, Cells, Cultured (PMID 37442290)
- Methoxsalen inhibits the reaction [metaxalone results in increased glutathione derivative metabolic process], in Hepatocytes, Cells, Cultured (PMID 37442290)
- Methoxsalen inhibits the reaction [[metaxalone results in increased glutathione derivative metabolic process] which results in increased abundance of metaxalone metabolite], in Hepatocytes, Cells, Cultured (PMID 37442290)
